arsenate reductase
KEGG ortholog K22547
Symbol: HAC1
EC: 1.20.4.1

[Functional classification]
KEGG Orthology (KO) > Not Included in Pathway or Brite > Unclassified: metabolism > Enzymes with EC numbers
Enzymes > 1. Oxidoreductases > 1.20  Acting on phosphorus or arsenic in donors > 1.20.4  With disulfide as acceptor > 1.20.4.1  arsenate reductase (glutathione/glutaredoxin)

[Genes in model organisms]
Arabidopsis thaliana (thale cress): AT2G21045
Oryza sativa japonica (Japanese rice): B1103G11.6

[Cross-references]
GO: 0008794

[References]
Sanchez-Bermejo E et al. Natural variation in arsenate tolerance identifies an arsenate reductase in Arabidopsis thaliana. Nat Commun 5:4617 (2014) doi:10.1038/ncomms5617
Chao DY et al. Genome-wide association mapping identifies a new arsenate reductase enzyme critical for limiting arsenic accumulation in plants. PLoS Biol 12:e1002009 (2014) doi:10.1371/journal.pbio.1002009
